A biodegradation map

The UM-BBD Metapathway is a graphical representation of many of the pathways in the UM-BBD and how they connect through common intermediates to form "trunk pathways." The trunk pathway concept springs from the observation that many compounds can be classified into groups which share similar mechanisms of biodegradation. In diagrams of the biodegradation pathways for all of the compounds of a particular group, the pathways start like the branches of a tree then converge into a single, common trunk. All of the members of that groups are metabolized to the same intermediates, which are then further degraded. We refer to these intermediates, common to all members of the group, as "common intermediates." One example is the s-Triazine Metapathway in which all of the compounds converge to the common intermediate cyanuric acid. Trunk pathways are the biodegradation pathways for common intermediates.

Trunk pathways usually feed directly or indirectly into common intermediary metabolism. For example maleylacetate feeds into intermediary amino acid metabolism. Other trunk pathways, while they can feed into common intermediary metabolism, can also be part of more specialized microbial metabolism. Examples are the many pathways which produce C1 compounds (common in intermediary metabolism) but which also form part of the C1 cycle of the methanogens and methylotrophs. Trunk pathways can be considered to be the funnels through which many unusual compounds pass into basic microbial metabolism.

Below, several pathways are symbolized by arrows from the starting compound to a common intermediate that they share with other pathways in the UM-BBD. Common intermediates are circled and link to KEGG intermediary metabolism maps. Uncircled compounds start UM-BBD pathways. They link to UM-BBD pathway maps. The intermediate compounds shown below are not the only intermediates for a given pathway, but rather they are the funneling points shared by more than one UM-BBD pathway. In many cases the starting compounds can also be degraded through other intermediates, not shown.

This metapathway map contains almost all of the pathways in the UM-BBD as of November 19, 1997. Pathways which have been added since then are not shown here. A current List of all UM-BBD Pathways is available. Pathways specifically not included on this map are those for Dibenzothiophene Degradation and Dibenzothiophene Desulfurization.

aerobic pathway

Degraded from the indicated starting compound to an intermediate compound, aerobically

aerobic trunk

Degraded from the indicated intermediate compound to another intermediate compound, aerobically

anaerobic pathway

Degraded from the indicated starting compound to an intermediate compound, anaerobically

anaerobic trunk

Degraded from the indicated intermediate compound to another intermediate compound, anaerobically

Click on a circled compound to go to a pathway map in the UM-BBD or KEGG which continues metabolism from that common intermediate. Click on an uncircled compound to go to the UM-BBD text pathway map which shows the biodegradation of that compound.

UMBBD meta pathway (11k)

Click on a circled compound to go to a pathway map in the UM-BBD or KEGG which continues metabolism from that common intermediate. Click on an uncircled compound to go to the UM-BBD text pathway map which shows the biodegradation of that compound.

Map: UM-BBD Metapathway Map